A model for SAHA mediated effects on A1AT folding and trafficking
Histone Deacetylase Inhibitor (HDACi) Suberoylanilide Hydroxamic Acid (SAHA)-mediated Correction of α1-Antitrypsin Deficiency. Marion Bouchecareilh, et al. J Biol Chem. 2012 Nov 2;287(45):38265-38278. PMC3488095, F8

A model for SAHA mediated effects on α1AT folding and trafficking. In non-treated conditions (left panel) Z-α1AT can be recovered in 4 pools. These include: 1) the pool being actively managed through the calnexin cycle (orange circles); 2) the major (>85%) pool targeted for degradation by the ERAD pathway (including its links to EDEM3-OS9-SEL1L) after hand-off from calnexin (blue circles); 3) a minor but cumulative toxic aggregated pool triggering liver disease (clustered black circles) (, , –); 4), an inefficiently secreted but partially active polymeric Z-α1AT pool that can be found in serum of Z-variant patients (clustered orange circles in Golgi and extracellular pools) (). After SAHA treatment (right panel), we suggest that Z-α1AT is redistributed between the various pools to promote export. We observe a decrease in the ER retained Z-α1AT accompanied by an increase in the ERAD pathway as well as increased secretion of a functional form Z-α1AT (green circles). We suggest that the HDACi SAHA promotes remodeling of the ER proteostasis network either transcriptionally and/or post-translationally (PTM) to partially restore the secretion of functional Z-α1AT.

Automatic matches of the figure's words to Homo sapiens gene names (unchecked): OS9, SEL1L, EDEM3, CANX
